EC 2.7.11.10: IkappaB kinase (BRENDA) (part 6 of 7)

Ochiai, T.; Saito, Y.; Saitoh, T.; Dewan, M.Z.; Shioya, A.; Kobayashi, M.; Kawachi, H.; Muto, S.; Itai, A.; Uota, S.; Eishi, Y.; Yamamoto, N.; Tanaka, S.; Arii, S.; Yamaoka, S. Inhibition of IkappaB kinase beta restrains oncogenic proliferation of pancreatic cancer cells (2008), J. Med. Dent. Sci., 55, 49-59.
Organisms: Homo sapiens, Mus musculus
Natural substrates and products: ATP + [IkappaB protein] -> ADP + [IkappaB phosphoprotein] [Mus musculus, Homo sapiens]
Cofactors: ATP [Mus musculus, Homo sapiens]
Inhibitors (-): IMD-0354 (specific IKKbeta inhibition) [Homo sapiens, Mus musculus]; RNAi (specific IKKbeta inhibition) [Homo sapiens, Mus musculus]
Function: physiological function (IkappaB kinase is a central kinase for nuclear factor-kappaB activation) [Mus musculus, Homo sapiens]
Source tissue: PANC-1 cell [Homo sapiens]; pancreas [Mus musculus]; PK-8 cell [Homo sapiens]
Application: medicine (inhibition of IkappaB kinase beta restrains oncogenic proliferation of pancreatic cancer cells) [Mus musculus, Homo sapiens]
Names used: IkappaB kinase beta [Mus musculus, Homo sapiens]; IKKbeta [Mus musculus, Homo sapiens]

Chiang, P.C.; Kishore, N.N.; Thompson, D.C. Combined use of pharmacokinetic modeling and a steady-state delivery approach allows early assessment of IkappaB kinase-2 (IKK-2) target safety and efficacy (2010), J. Pharm. Sci., 99, 1278-1287.
Organisms: Rattus norvegicus
Protein: Lewis rat
Natural substrates and products: ATP + [IkappaB protein] -> ADP + [IkappaB phosphoprotein]
Cofactors: ATP
Inhibitors (-): PHA-408 (selective IKK-2 inhibitor)
IC50: 0.00001 mM for PHA-408 (less than 0.000010)
Function: physiological function (IKK-2 plays a role in regulating NF-kappaB signaling)
Application: medicine (the role of IKK-2 in regulating NF-kappaB signaling in resonse to proinflammatory stimuli has made IKK-2 a primary anti-inflammation therapeutic target)
Names used: IkappaB kinase-2; IKK-2

Mbalaviele, G.; Sommers, C.D.; Bonar, S.L.; Mathialagan, S.; Schindler, J.F.; Guzova, J.A.; Shaffer, A.F.; Melton, M.A.; Christine, L.J.; Tripp, C.S.; Chiang, P.C.; Thompson, D.C.; Hu, Y.; Kishore, N. A novel, highly selective, tight binding IkappaB kinase-2 (IKK-2) inhibitor: a tool to correlate IKK-2 activity to the fate and functions of the components of the nuclear factor-kappaB pathway in arthritis-relevant cells and animal models (2009), J. Pharmacol. Exp. Ther., 329, 14-25.
Organisms: Homo sapiens, Rattus norvegicus
Protein: IKBKB (O14920), PLCL1 (Q15111) [Homo sapiens]
Natural substrates and products: ATP + [IkappaB protein] -> ADP + [IkappaB phosphoprotein] [Rattus norvegicus, Homo sapiens]
Cofactors: ATP [Rattus norvegicus, Homo sapiens]
Inhibitors (-): 8-(5-chloro-2-(4-methylpiperazin-1-yl)isonicotinamido)-1-(4-fluorophenyl)-4,5-dihydro-1H-benzo[g]indazole-3-carboxamide (PHA-408, ATP-competitive, selective IKK-2 inhibitor; PHA-408, ATP-competitive, selective IKK-2 inhibitor) [Homo sapiens]; 8-(5-chloro-2-(4-methylpiperazin-1-yl)isonicotinamido)-1-(4-fluorophenyl)-4,5-dihydro-1H-benzo[g]indazole-3-carboxamide (PHA-408, ATP-competitive, selective IKK-2 inhibitor) [Rattus norvegicus]
Ki: 0.000006 mM for 8-(5-chloro-2-(4-methylpiperazin-1-yl)isonicotinamido)-1-(4-fluorophenyl)-4,5-dihydro-1H-benzo[g]indazole-3-carboxamide [Homo sapiens]
IC50: 0.00004 mM for 8-(5-chloro-2-(4-methylpiperazin-1-yl)isonicotinamido)-1-(4-fluorophenyl)-4,5-dihydro-1H-benzo[g]indazole-3-carboxamide [Homo sapiens]; 0.0141 mM for 8-(5-chloro-2-(4-methylpiperazin-1-yl)isonicotinamido)-1-(4-fluorophenyl)-4,5-dihydro-1H-benzo[g]indazole-3-carboxamide [Homo sapiens]
Source tissue: blood [Homo sapiens]; liver [Rattus norvegicus]; paw [Rattus norvegicus]; peripheral blood mononuclear cell [Homo sapiens]; rheumatoid arthritis disease specific synovial fibroblast [Homo sapiens]
pH optimum: 7.6 (activity assay) [Homo sapiens]
Temperature optimum: 25 °C (activity assay) [Homo sapiens]
Application: medicine (PHA-408 is efficacious in a chronic model of arthritis with no adverse effects) [Rattus norvegicus, Homo sapiens]
Names used: IkappaB kinase-1 [Homo sapiens]; IkappaB kinase-2 [Rattus norvegicus, Homo sapiens]; IKK-1 [Homo sapiens]; IKK-2 [Rattus norvegicus, Homo sapiens]

Gillooly, K.M.; Pattoli, M.A.; Taylor, T.L.; Chen, L.; Cheng, L.; Gregor, K.R.; Whitney, G.S.; Susulic, V.; Watterson, S.H.; Kempson, J.; Pitts, W.J.; Booth-Lute, H.; Yang, G.; Davies, P.; Kukral, D.W.; Strnad, J.; McIntyre, K.W.; Darienzo, C.J.; Salter-Cid, L.; Yang, Z.; Wang-Iverson, D.B.; Burke, J.R. Periodic, partial inhibition of IkappaB kinase beta-mediated signaling yields therapeutic benefit in preclinical models of rheumatoid arthritis (2009), J. Pharmacol. Exp. Ther., 331, 349-360.
Organisms: Canis lupus familiaris, Homo sapiens, Mus musculus, Rattus norvegicus
Protein: Lewis rat [Rattus norvegicus]
Natural substrates and products: ATP + [IkappaB protein] -> ADP + [IkappaB phosphoprotein] [Mus musculus, Homo sapiens, Rattus norvegicus, Canis lupus familiaris]
Cofactors: ATP [Mus musculus, Homo sapiens, Rattus norvegicus, Canis lupus familiaris]
Inhibitors (-): 2-methoxy-N-((6-(1-methyl-4-(methylamino)-1,6-dihydroimidazo[4,5-d]pyrrolo[2,3-b]pyridin-7yl)pyridin-2-yl)methyl)acetamide (BMS-066, inhibitor of IKKbeta) [Canis lupus familiaris, Homo sapiens, Mus musculus, Rattus norvegicus]; 4-(2'-aminoethyl)amino-1,8-dimethylimidazo(1,2-a)quinoxaline (BMS-345541, inhibitor of IKKbeta) [Canis lupus familiaris, Homo sapiens, Mus musculus, Rattus norvegicus]
IC50: 0.000009 mM for 2-methoxy-N-((6-(1-methyl-4-(methylamino)-1,6-dihydroimidazo[4,5-d]pyrrolo[2,3-b]pyridin-7yl)pyridin-2-yl)methyl)acetamide (IKKbeta catalyzed phosphorylation of IkappaBalpha) [Homo sapiens]; 0.00029 mM for 2-methoxy-N-((6-(1-methyl-4-(methylamino)-1,6-dihydroimidazo[4,5-d]pyrrolo[2,3-b]pyridin-7yl)pyridin-2-yl)methyl)acetamide (IkappaBalpha phosphorylation in peripheral blood mononuclear cell) [Homo sapiens]; 0.00496 mM for 2-methoxy-N-((6-(1-methyl-4-(methylamino)-1,6-dihydroimidazo[4,5-d]pyrrolo[2,3-b]pyridin-7yl)pyridin-2-yl)methyl)acetamide (IKKalpha catalyzed phosphorylation of IkappaBalpha) [Homo sapiens]
Function: physiological function (the IkappaB kinase complex is essential in transducing the signal-inducible activation of the transcription factor NF-kappaB in response to proinflammatory stimuli) [Mus musculus, Homo sapiens, Rattus norvegicus, Canis lupus familiaris]
Source tissue: blood [Mus musculus, Homo sapiens, Rattus norvegicus, Canis lupus familiaris]; peripheral blood mononuclear cell [Homo sapiens]
Subunits: oligomer (the multisubunit IkappaB kinase complex is composed of two catalytic subunits, IKKalpha and IKKbeta, and a regulatory subunit termed NEMO or IKKgamma) [Mus musculus, Homo sapiens, Rattus norvegicus, Canis lupus familiaris]
pH optimum: 7.2 (activity assay) [Homo sapiens]
Temperature optimum: 30 °C (activity assay) [Homo sapiens]
Names used: IkappaB kinase [Mus musculus, Homo sapiens, Rattus norvegicus, Canis lupus familiaris]; IKK [Mus musculus, Homo sapiens, Rattus norvegicus, Canis lupus familiaris]

Duncan, E.A.; Goetz, C.A.; Stein, S.J.; Mayo, K.J.; Skaggs, B.J.; Ziegelbauer, K.; Sawyers, C.L.; Baldwin, A.S. IkappaB kinase beta inhibition induces cell death in Imatinib-resistant and T315I Dasatinib-resistant BCR-ABL+ cells (2008), Mol. Cancer Ther., 7, 391-397.
Organisms: Mus musculus
Natural substrates and products: ATP + [IkappaB protein] -> ADP + [IkappaB phosphoprotein]
Cofactors: ATP
Function: physiological function (IkappaB kinase beta is a key upstream regulator of the NF-kappaB pathway)
Source tissue: 32D cell; BA/F3 cell
Application: medicine (inhibition of IkappaB kinase beta induces growth suppression and death in cells expressing wild-type, Imatinib-resistant, or the T315I Imatinib/Dasatinib-resistant forms of BCR-ABL)
Names used: IkappaB kinase beta

Rajendrasozhan, S.; Hwang, J.W.; Yao, H.; Kishore, N.; Rahman, I. Anti-inflammatory effect of a selective IkappaB kinase-beta inhibitor in rat lung in response to LPS and cigarette smoke (2010), Pulm. Pharmacol. Ther., 23, 172-181.
Organisms: Rattus norvegicus
Protein: adult Sprague-Dawley rat
Natural substrates and products: ATP + [IkappaB protein] -> ADP + [IkappaB phosphoprotein]
Cofactors: ATP
Inhibitors (-): 8-(5-chloro-2-(4-methylpiperazin-1-yl)isonicotinamido)-1-(4-fluorophenyl)-4,5-dihydro-1H-benzo[g]indazole-3-carboxamide (PHA-408, ATP-competitive, selective IKK-2 inhibitor)
Function: physiological function (IkappaB kinase activates NF-kappaB which plays a pivotal role in pro-inflammatory response in the lung)
Source tissue: lung
Application: medicine (the IKKbeta/IKK2 inhibitor PHA-408 is a powerful anti-inflammatory agent against LPS- and cigarette smoke-mediated lung inflammation)
Names used: IkappaB kinase-beta; IKKbeta

Mancino, A.; Habbeddine, M.; Johnson, E.; Luron, L.; Bebien, M.; Memet, S.; Fong, C.; Bajenoff, M.; Wu, X.; Karin, M.; Caamano, J.; Chi, H.; Seed, M.; Lawrence, T. I kappa B kinase alpha (IKKalpha) activity is required for functional maturation of dendritic cells and acquired immunity to infection (2013), EMBO J., 32, 816-828.
Organisms: Homo sapiens, Mus musculus
Natural substrates and products: ATP + [IFN regulatory factor 3 protein] -> ADP + [IFN regulatory factor 3 phosphoprotein] (IRF3 activation is triggered by IKKepsilon/TBK1-mediated phosphorylation on Ser396) [Mus musculus]; ATP + [IkappaB protein] -> ADP + [IkappaB phosphoprotein] [Mus musculus, Homo sapiens]
Substrates and products: ATP + [IFN regulatory factor 3 protein (380-427)] -> ADP + [IFN regulatory factor 3 phosphoprotein (380-427)] (the truncated mutant is a good substrate) [Mus musculus]; ATP + [IFN regulatory factor 3 protein] -> ADP + [IFN regulatory factor 3 phosphoprotein] (phosphorylation on Ser396, and phosphorylation of Ser402/404/405 cluster in the C-terminal regulatory domain of IRF3 in vitro) [Mus musculus]; ATP + [S386A IFN regulatory factor 3 protein] -> ADP + [S386A IFN regulatory factor 3 phosphoprotein] (the mutant substrate is equally phosphorylated as the wild-type IRF3) [Mus musculus]; ATP + [S396A IFN regulatory factor 3 protein] -> ADP + [S396A IFN regulatory factor 3 phosphoprotein] (the mutant substrate is equally phosphorylated as the wild-type IRF3) [Mus musculus]; ATP + [S402A/S404A/S405A IFN regulatory factor 3 protein] -> ADP + [S402A/S404A/S405A IFN regulatory factor 3 phosphoprotein] (low activity with the IRF3 mutant) [Mus musculus]
Cofactors: ATP [Mus musculus, Homo sapiens]
Function: metabolism (TAK1-mediated IKKalpha activation may regulate IRF3-dependent IFNbeta expression downstream of IKKepsilon/TBK1 activation in dendritic cells. IKKalpha-mediated phosphorylation of IRF3 promotes CBP recruitment and transcriptional activity) [Mus musculus]; physiological function (IKKalpha is required in dendritic cells for priming antigen-specific protective CD4+ and CD8+ T-cells, and acquired immunity to the human pathogen Listeria monocytogenes, role for IKKalpha in regulation of IFN regulatory factor 3, IRF3, activity and the functional maturation of dendritic cells. IKKalpha plays reciprocal roles in innate and adaptive immunity, limiting non-specific inflammation while promoting acquired antigen-specific immunity. Requirement for IKKalpha in lymphotoxin beta signalling in radiation-resistant stromal cells) [Homo sapiens]; physiological function (IKKalpha is required in dendritic cells for priming antigen-specific T cells, role for IKKalpha in regulation of IFN regulatory factor 3, IRF3, activity and the functional maturation of dendritic cells. Phosphorylation of the Ser402/404/405 cluster of residues is important for IRF3 activation and IFNbeta expression in response to viral infection. IKKalpha plays reciprocal roles in innate and adaptive immunity, limiting non-specific inflammation while promoting acquired antigen-specific immunity. IKKalpha activation in the haematopoietic compartment is critical for acquired immunity to the facultative intracellular pathogen Listeria monocytogenes. Requirement for IKKalpha in lymphotoxin beta signalling in radiation-resistant stromal cells) [Mus musculus]
Source tissue: dendritic cell [Mus musculus, Homo sapiens]; fibroblast (murine embryonic fibroblast, MEF) [Mus musculus]; MEF cell [Mus musculus]
Variants: generation of knock-in mice that express a mutant form of IKKalpha that cannot be activated, i.e. IKKalphaAA [Mus musculus]
pH optimum: 8 (assay at) [Mus musculus]
Names used: CHUK [Mus musculus, Homo sapiens]; I kappa B kinase alpha [Mus musculus, Homo sapiens]; IKKalpha [Mus musculus, Homo sapiens]

Gupta, S.C.; Prasad, S.; Reuter, S.; Kannappan, R.; Yadav, V.R.; Ravindran, J.; Hema, P.S.; Chaturvedi, M.M.; Nair, M.; Aggarwal, B.B. Modification of cysteine 179 of IkappaBalpha kinase by nimbolide leads to down-regulation of NF-kappaB-regulated cell survival and proliferative proteins and sensitization of tumor cells to chemotherapeutic agents (2010), J. Biol. Chem., 285, 35406-35417.
Organisms: Homo sapiens
Natural substrates and products: ATP + [IkappaB protein] -> ADP + [IkappaB phosphoprotein] (the IkappaBalpha subunit of NF-kappaB is phosphorylated at serine residues 32 and 36)
Substrates and products: ATP + [IkappaB protein] -> ADP + [IkappaB phosphoprotein] (phosphorylation at Ser32 and Ser36 catalyzed by IkappaBalpha kinase)
Cofactors: ATP
Inhibitors (-): nimbolide (nimbolide inhibits TNF-alpha-induced p65 nuclear translocation and phosphorylation. Nimbolide binds to and inhibits IKK activation. It suppresses NF-betaB activation by inhibition of IkappaBbeta kinase, wild-type not IKKbeta mutant C179A, leading to suppression of IkappaBalpha phosphorylation and degradation, nuclear translocation, DNA binding, and gene transcription)
Function: malfunction (suppression of NF-betaB activation by nimbolide is caused by inhibition of IkappaB kinase, which leads to suppression of IkappaBalpha phosphorylation and degradation, nuclear translocation, DNA binding, and gene transcription. Nimbolide suppresses TNF-alpha-induced tumor cell invasion and NF-kappaB activation in a not-cell-specific manner); metabolism (in resting cells, NF-kappaB is kept in an inactive state in the cytoplasm as a heterotrimer consisting of p50, p65, and IkappaB proteins, including IkappaBalpha, IkappaBbeta, and IkappaBepsilon. In response to activation signals, the IkappaBalpha subunit is phosphorylated at serine residues 32 and 36 and ubiquitinated at lysine residues 21 and 22, which target them for proteasome-mediated degradation)
Localisation: cytoplasm
Source tissue: HL-60 cell; JURKAT cell; K-562 cell; KBM-5 cell; MM1-S cell; myeloid leukemia cell; myeloma cell; RPMI-8226 cell; T-cell lymphoma cell; U-266 cell; U-937 cell
Cloning: expression of wild-type FLAG-tagged IKK-beta or FLAG-tagged IKK-beta mutant C179A in A-293 cells
Names used: IkappaBalpha kinase; IKK

Huang, W.; Hung, M. Beyond NF-kappaB activation: Nuclear functions of IkappaB kinase alpha (2013), J. Biomed. Sci., 20, 3.
Organisms: Homo sapiens, Mus musculus
Natural substrates and products: ATP + [IkappaB protein] -> ADP + [IkappaB phosphoprotein] [Mus musculus, Homo sapiens]; ATP + [p73 protein] -> ADP + [p73 phosphoprotein] (IKKalpha in the nucleus) [Homo sapiens]
Cofactors: ATP [Homo sapiens]
Function: malfunction (different patterns of beta-catenin activation in IKKalpha- and IKKbeta-deficient mouse embryonic fibroblast cells) [Mus musculus]; metabolism (when cells receive appropriate stimuli, such as TNF-alpha, a ternary IKK complex consisting of IKKalpha, IKKbeta and NEMO (IKKgamma) induces IkappaB phosphorylation, leading to IkappaB ubiquitination and proteasomal degradation that are required for liberation of NF-kappaB in the nucleus where it binds to specific promoter elements to activate gene expression. Regulations of cell cycle progression by nuclear IKKalpha, and nuclear function of IKKalpha in tumorigenesis and metastasis, overview) [Mus musculus, Homo sapiens]; physiological function (the IkappaB kinase complex is the master kinase for NF-kappaB activation, in addition to mediating NF-kappaB signaling by phosphorylating IkappaB proteins during inflammatory and immune responses, the activation of the IKK complex also responds to various stimuli to regulate diverse functions independently of NF-kappaB. IKKalpha and IKKbeta have distinct physiological and pathological roles, while IKKbeta is predominantly cytoplasmic, IKKalpha shuttles between the cytoplasm and the nucleus with nuclear-specific roles of IKKalpha. Nuclear IKKalpha regulates NF-kappaB-dependent gene transcription and inflammation, regulatory functions of NF-kappaB, detailed overview. beta-Catenin-dependent transcription is decreased by IKKbeta but increased by IKKalpha. Regulation of apoptosis by nuclear IKKalpha. Nuclear IKKalpha is essential for cell cycle arrest and differentiation of keratinocyte in the epidermis and the morphogenesis of skeletal and craniofacial morphogenesis) [Mus musculus]; physiological function (the IkappaB kinase complex is the master kinase for NF-kappaB activation, in addition to mediating NF-kappaB signaling by phosphorylating IkappaB proteins during inflammatory and immune responses, the activation of the IKK complex also responds to various stimuli to regulate diverse functions independently of NF-kappaB. IKKalpha and IKKbeta have distinct physiological and pathological roles, while IKKbeta is predominantly cytoplasmic, IKKalpha shuttles between the cytoplasm and the nucleus with nuclear-specific roles of IKKalpha. Nuclear IKKalpha regulates NF-kappaB-dependent gene transcription and inflammation, regulatory functions of NF-kappaB, detailed overview. Regulation of apoptosis by nuclear IKKalpha. Nuclear IKKalpha phosphorylates p73 within its N-terminal region, which may protect p73 from ubiquitination and proteasomal degradation, indispensable role of IKKalpha in cisplatin sensitivity. Nuclear IKKalpha is essential for cell cycle arrest and differentiation of keratinocyte in the epidermis and the morphogenesis of skeletal and craniofacial morphogenesis. Function of TGFbeta-induced nuclear IKKalpha seems to counter its metastatic role in breast cancer cells) [Homo sapiens]
Localisation: cytoplasm (IKKalpha is located both in cytoplasm and nucleus, IKKbeta is predominantly cytoplasmic) [Mus musculus, Homo sapiens]; treatment with ATM inhibitors blocks the nuclear IKKalpha accumulation by cisplatin, suggesting that ATM plays a role in the nuclear translocation of IKKalpha [Mus musculus, Homo sapiens]; nucleus (IKKalpha is located both in cytoplasm and nucleus, e.g. TNF-alpha, a critical pro-inflammatory cytokine, and Helicobacter pylori stimulate IKKalpha nuclear translocation, mechanisms of IKKalpha nuclear translocation, overview. Kinase activation is required for IKKalpha to translocate into the nucleus) [Mus musculus]; nucleus (IKKalpha is located both in cytoplasm and nucleus, e.g. TNF-alpha, a critical pro-inflammatory cytokine, cisplatin, estrogen, EGF, and Helicobacter pylori stimulate IKKalpha nuclear translocation, mechanisms of IKKalpha nuclear translocation, overview. Overexpression of Kaposi's sarcoma-associated herpesvirus-encoded viral FLICE inhibitory protein K13 and hepatitis B virus-encoded X protein also induce IKKalpha nuclear translocation to regulate NF-kappaB activity. Kinase activation is required for IKKalpha to translocate into the nucleus) [Homo sapiens]
Source tissue: HeLa cell [Homo sapiens]; Hep-G2 cell [Homo sapiens]; HL-60 cell [Homo sapiens]; MOLT-4 cell [Homo sapiens]; IKKalpha is present in the nucleus of most primary colorectal tumor tissues and CRC cell lines but not in HS27 or HEK-293 control cells [Homo sapiens]; U2-OS cell [Homo sapiens]
Post-translational modification: phosphoprotein (ATM activates and phosphorylates IKKalpha at Ser473 in an in vitro kinase assay) [Homo sapiens]
Variants: K44M (a kinase-dead mutant of IKKalpha) [Homo sapiens]
Subunits: dimer (the IkappaB kinase complex, IKK, contains two kinase subunits, IKKalpha and IKKbeta) [Mus musculus]; dimer (the IkappakappaB kinase complex, IKK, contains two kinase subunits, IKKalpha and IKKbeta) [Homo sapiens]
Names used: IkappaB kinase alpha [Mus musculus, Homo sapiens]; IkappaB kinase beta [Mus musculus, Homo sapiens]; IKKalpha [Mus musculus, Homo sapiens]; IKKbeta [Mus musculus, Homo sapiens]

Accardi, R.; Scalise, M.; Gheit, T.; Hussain, I.; Yue, J.; Carreira, C.; Collino, A.; Indiveri, C.; Gissmann, L.; Sylla, B.S.; Tommasino, M. IkappaB kinase beta promotes cell survival by antagonizing p53 functions through DELTANp73alpha phosphorylation and stabilization (2011), Mol. Cell. Biol., 31, 2210-2226.
Organisms: Homo sapiens
Natural substrates and products: ATP + [IkappaB protein] -> ADP + [IkappaB phosphoprotein]
Substrates and products: ATP + [DELTANp73alpha protein] -> ADP + [DELTANp73alpha phosphoprotein] (phosphorylation at Ser422 by IKKbeta, IKKbeta is inactive with S422A mutant substrate. DELTANp73alpha i a dominant negative inhibitor of p53 and p73)
Cofactors: ATP
Metals and ions: Mg2+ (required)
Inhibitors (-): Bay 11-7082
Function: metabolism (IKKbeta is involved in the mechanism of regulation of the p73 and p53 network via DELTANp73alpha protein stabilization and inhibition of p53-regulated gene expression); physiological function (phosphorylation and degradation of IkappaBalpha is mediated by activated IKKalpha and IKKbeta in the canonical pathway of NF-kappaB. IkappaB kinase beta increases DELTANp73alpha protein stability independently of its ability to activate NF-kappaB. IKKbeta associates with and phosphorylates DELTANp73alpha protein at Ser422, leading to its accumulation in the nucleus, where it binds and represses several p53-regulated genes. IKKbeta and DELTANp73alpha protein cross talk in cancer-derived cell lines and primary cancers)
Expression: down-regulated (IKKalpha and IKKbeta downregulation in 38E6E7HFK cells by siRNA expression)
Localisation: cytoplasm
Source tissue: 38E6E7HFK cell; HFK cell (primary)
Variants: overexpressing a dominant-negative mutant of IKKbeta in 38E6E7HFK cells results in reduced levels of phospho-IkappaBalpha and a decrease in DELTANp73alpha protein levels, while no significant changes in DELTANp73alpha mRNA levels are observed
Temperature optimum: 30 °C (assay at)
Cloning: expression of GST-tagged IKKalpha and IKKbeta in HEK-293 cells, coexpression of IKKbeta and GFP-tagged DELTANp73alpha protein in HEK-293 cells
Names used: IkappaB kinase beta; IKKbeta

Dzamko, N.; Inesta-Vaquera, F.; Zhang, J.; Xie, C.; Cai, H.; Arthur, S.; Tan, L.; Choi, H.; Gray, N.; Cohen, P.; Pedrioli, P.; Clark, K.; Alessi, D.R. The IkappaB kinase family phosphorylates the Parkinsons disease kinase LRRK2 at Ser935 and Ser910 during Toll-like receptor signaling (2012), PLoS ONE, 7, e39132.
Organisms: Mus musculus
Natural substrates and products: ATP + [IRF3 protein] -> ADP + [IRF3 phosphoprotein] (phosphorylation at Ser396 by IKK-related IKKepsilon and TBK1 kinase); ATP + [leucine-rich repeat kinase 2 protein] -> ADP + [leucine-rich repeat kinase 2 phosphoprotein] (catalyzed reaction of canonical IKKalpha and IKKbeta and IKK-related IKKepsilon and TBK1 kinase); ATP + [optineurin protein] -> ADP + [optineurin phosphoprotein] (phosphorylation at Ser177 by IKK-related IKKepsilon and TBK1 kinase)
Substrates and products: ATP + [leucine-rich repeat kinase 2 protein] -> ADP + [leucine-rich repeat kinase 2 phosphoprotein] (phosphorylation of LRRK2 at Ser910 and Ser935 by IKKalpha and IKKbeta)
Cofactors: ATP
Metals and ions: Mg2+ (required)
Inhibitors (-): BI605906 (an IKKbeta inhibitor); two structurally unrelated kinase inhibitors, termed NG25 or 5Z-7-oxozeaenol, inhibit the TAK1 protein kinase, and therefore also inhibit activation of IKKalpha and IKKbeta; MRT67307 (an IKKepsilon/TBK1 kinase inhibitor)
Function: metabolism (LRRK2 does not play a major role in regulating the secretion of inflammatory cytokines induced by activation of the MyD88 pathway and LRRK2 kinase activity is not required for TLR-mediated Ser935 phosphorylation); physiological function (IKK catalyzes phosphorylation of LRRK2 at Ser910 and Ser935, the phosphorylation sites that regulate the binding of protein 14-3-3 to LRRK2. Phosphorylation of LRRK2 by IKKs plays in controlling macrophage biology. But increased phosphorylation of Ser910 and Ser935 induced by activation of the MyD88 pathway is insensitive to LRRK2 kinase inhibitors)
Expression: LRRK2 phoshorylation is not induced by activation of the MyD88 pathway; up-regulated (Zymosan induces LRRK2 phosphorylation at S395 by IKK, stimulation of the Toll-like receptor pathway by MyD88-dependent agonists in bone marrow-derived macrophages or RAW264.7 macrophages induces IKK)
Source tissue: macrophage (bone marrow-derived or RAW-264.7 macrophages); RAW-264.7 cell
pH optimum: 7.5 (assay at)
Temperature optimum: 30 °C (assay at)
Cloning: expression of the enzyme using the baculovirus transfection method in HEK-293 cells
Names used: IKKalpha; IKKbeta; IKKepsilon; LRRK2 kinase; TBK1 kinase

Mathialagan, S.; Poda, G.I.; Kurumbail, R.G.; Selness, S.R.; Hall, T.; Reitz, B.A.; Weinberg, R.A.; Kishore, N.; Mbalaviele, G. Expression, purification and functional characterization of IkappaB kinase-2 (IKK-2) mutants (2010), Protein Expr. Purif., 72, 254-261.
Organisms: Homo sapiens
Protein: IKBKB (O14920)
Natural substrates and products: ATP + [IkappaB protein] -> ADP + [IkappaB phosphoprotein]
Substrates and products: ATP + [biotinylated IkappaBa peptide] -> ADP + [biotinylated IkappaBa phosphopeptide] (i.e. biotin-Gly-Leu-Lys-Lys-Glu-Arg-Leu-Leu-Asp-Asp-Arg-His-Asp-Ser32-Gly-Leu-Asp-Ser36-Met-Lys-Asp-Glu-Glu)
Cofactors: ATP
Metals and ions: Mg2+ (required)
Inhibitors (-): 1-(4-chlorophenyl)-4-ureido-1H-pyrazole-3-carboxamide (i.e. SC-108); 1-(benzo[d][1,3]dioxol-5-yl)-8-(3-chloroisonicotinamido)-4,5-dihydro-1H-benzo[g]indazole-3-carboxamide (i.e. PHA-379); 1-(benzo[d][1,3]dioxol-5-yl)-8-(5-chloro-2-(4-methylpiperazin-1-yl)isonicotinamido)-4,5-dihydro-1H-benzo-[g]indazole-3-carboxamide (i.e. PHA-250); 2-amino-6-(2-hydroxy-6-isobutoxyphenyl)-4-(piperidin-3-yl)nicotinonitrile (i.e. PHA-535E); 5-((3-fluorophenyl)ethynyl)-2-ureidothiophene-3-carboxamide (i.e. PHA-966); 5-(4-fluorophenyl)-2-ureidothiophene-3-carboxamide (i.e. SC-440); 5-amino-2,30-bithiophene-4-carboxamide (i.e. SC-514); structure-based design of IKK-2 inhibitors based on induced-fit docking into the homology model, overview; N1-(1,8-dimethylimidazo-[1,2-a]quinoxalin-4-yl)ethane-1,2-diamine (i.e. PHA-068E); PHA-408 (a selective IKK-2 inhibitor, shows time-dependent binding to the enzyme)
Function: homology molecular model of the IKK-2 kinase domain, overview; physiological function (IKK-2 plays a central role in the overall NF-kappaB regulation)
Variants: D145A (site-directed mutagenesis, the IKK-2 is devoid of kinase activity despite its ability to bind ATP with high affinity and is not phosphorylated at the T loop. mutant binds a diverse collection of inhibitors with comparable binding affinities to wild-type IKK-2, inhibition by PHA-408 is reduced compared to the wild-type enzyme); F26A (site-directed mutagenesis, the mutant has lost the time-dependent binding of inhibitor PHA-408); F26W (site-directed mutagenesis); K106N (site-directed mutagenesis); K106Q (site-directed mutagenesis, the mutant shows time-dependent inhibition like the wild-type, inhibition by PHA-408 is slightly increased compared to the wild-type enzyme); M96L (site-directed mutagenesis); Y169F (site-directed mutagenesis, the mutant shows time-dependent inhibition by PHA-408 like the wild-type)
pH optimum: 7.6 (aassay at)
Temperature optimum: 25 °C (assay at)
Cloning: expression of C-terminally FLAG-tagged wild-type and mutant IKK-2s
Purification: recombinant C-terminally FLAG-tagged wild-type and mutant IKK-2s
Application: drug development (because of its central role in the overall NF-kappaB regulation, IKK-2 is a viable target for drug discovery)
Names used: IkappaB kinase-2; IKK-2

Masatani, T.; Ozawa, M.; Yamada, K.; Ito, N.; Horie, M.; Matsuu, A.; Okuya, K.; Tsukiyama-Kohara, K.; Sugiyama, M.; Nishizono, A. Contribution of the interaction between the rabies virus P protein and I-kappa B kinase epsilon to the inhibition of type I IFN induction signalling (2016), J. Gen. Virol., 97, 316-326.
Organisms: Homo sapiens
Natural substrates and products: ATP + [IkappaB protein] -> ADP + [IkappaB phosphoprotein]
Inhibitors (-): 1088 P protein
Source tissue: HEK-293T cell
Names used: I-kappa B kinase epsilon; IKKepsilon

Deng, L.; Li, Y.; Ai, P.; Xie, Y.; Zhu, H.; Chen, N. Increase in IkappaB kinase alpha expression suppresses the tumor progression and improves the prognosis for nasopharyngeal carcinoma (2015), Mol. Carcinog., 54, 156-165.
Organisms: Homo sapiens
Natural substrates and products: ATP + [IkappaB protein] -> ADP + [IkappaB phosphoprotein]
Function: physiological function (the enzyme suppresses the invasion, metastasis, and angiogenesis of nasopharyngeal carcinoma cells in vitro and correlates with the survival in nasopharyngeal carcinoma patients)
Source tissue: nasopharyngeal carcinoma cell; NP-69-SV40T cell; SUNE-1 cell; SUNE-1-5-8F cell; SUNE-1-6-10B cell
Application: medicine (enzyme expression is negatively correlated with the invasiveness, migration, and angiogenesis of nasopharyngeal carcinoma cells)
Names used: IkappaB kinase alpha; IKKalpha

Xie, Y.; Li, Y.; Peng, X.; Peng, X.; Henderson, F.; Deng, L.; Chen, N. Ikappa B kinase alpha involvement in the development of nasopharyngeal carcinoma through a NF-kappaB-independent and ERK-dependent pathway (2013), Oral Oncol., 49, 1113-1120.
Organisms: Homo sapiens
Natural substrates and products: ATP + [IkappaB protein] -> ADP + [IkappaB phosphoprotein]
Function: physiological function (increase in enzyme expression suppresses the progression of nasopharyngeal carcinoma through a nuclear factor-kappaB-independent and extracellular signal-regulated kinase-dependent pathway)
Expression: down-regulated (the enzyme is underexpressed in highly invasive SUNE-1-5-8F cells compared with non-invasive cells (SUNE-1 and SUNE-6-10B))
Source tissue: nasopharyngeal carcinoma cell; NP-69-SV40T cell; SUNE-1 cell; SUNE-1-5-8F cell; SUNE-1-6-10B cell
Names used: Ikappa B kinase alpha; IKKalpha

Tilstam, P.V.; Soppert, J.; Hemmers, C.; Harlacher, E.; Doering, Y.; van der Vorst, E.P.C.; Schulte, C.; Alampour-Rajabi, S.; Theelen, W.; Asare, Y.; de Winther, M.P.J.; Lawrence, T.; Bernhagen, J.; Schober, A.; Zernecke, A.; Jankowski, J.; Weber, C.; Noels, H. Non-activatable mutant of inhibitor of kappa B kinase alpha (IKKalpha) exerts vascular site-specific effects on atherosclerosis in Apoe-deficient mice (2020), Atherosclerosis, 292, 23-30 .
Organisms: Mus musculus
Protein: Chuk (Q60680)
Natural substrates and products: ATP + [IkappaB protein] -> ADP + [IkappaB phosphoprotein]
Function: malfunction (ablation of the kinase activity of enzyme IKKalpha affects plaque size and absolute smooth muscle cell number in atherosclerotic vessels differently depending on the vascular site examined)
Source tissue: aorta
Names used: IKK alpha kinase; IKKalpha; kappa B kinase alpha

Gao, S.; Wu, J.; Liang, L.; Xu, R. RNF8 negatively regulates NF-kappaB signaling by targeting IkappaB kinase implications for the regulation of inflammation signaling (2017), Biochem. Biophys. Res. Commun., 488, 189-195 .
Organisms: Homo sapiens
Natural substrates and products: ATP + NF-kappaB -> ADP + phosphorylated NF-kappaB
Inhibitors (-): ring finger protein 8 (upon TNFalpha stimulation, ring finger protein 8 binds to the catalytic subunits of the enzyme complex, resulting in inhibition of IkappaB kinase alpha/beta phosphorylation and subsequent nuclear factor-kappaB activation)
Source tissue: HEK-293T cell; HeLa cell; MCF-7 cell; U2-OS cell
Post-translational modification: phosphoprotein
Names used: IkappaB kinase; IKK